Pcdhb5
Organism: Mus musculus

Ligands in cell-cell communication lists:
1. Pcdhb5: listed by CellChatDB v2, ConnectomeDB2025; PCDH signalling; cell-cell contact; PMID 35253643, 32694982, 25171406
2. Pcdhb7: listed by CellChatDB v2; PCDH signalling; cell-cell contact; PMID 35253643, 32694982